A biochemical reaction

Equation
alpha-Aminopropiononitrile + 2 H2O <=> Alanine + Ammonia

Compounds
- H2O (C00001, H2O)
- Ammonia (C00014, NH3)
- Alanine (C01401, C3H7NO2)
- alpha-Aminopropiononitrile (C05714, C3H6N2)

Substrate-product pairs
- Alanine / alpha-Aminopropiononitrile (RC00617)

Pathways
- Cyanoamino acid metabolism (map00460)
- Metabolic pathways (map01100)

This reaction is alpha-aminopropiononitrile aminohydrolase.
KEGG reaction R03542

Enzymes
- nitrilase (EC 3.5.5.1)

Orthologs
- nitrilase (K01501): budding yeast NIT1; Arabidopsis NIT2, NIT1, NIT3
